Data on one enzyme class from the literature (BRENDA)

Cahoon, E.B.; Lindqvist, Y.; Schneider, G.; Shanklin, J. Redesign of soluble fatty acid desaturases from plants from altered substrate specificity and double bond position (1997), Proc. Natl. Acad. Sci. USA, 94, 4872-4877.
Organisms: Thunbergia alata
Natural substrates and products: palmitoyl-[acyl-carrier protein] + 2 reduced ferredoxin [iron-sulfur] cluster + O2 + 2 H+ -> (Z)-hexadec-6-enoyl-[acyl-carrier protein] + 2 oxidized ferredoxin [iron-sulfur] cluster + 2 H2O
KM: for palmitoyl-[acyl-carrier protein] (Km-values determined for the wild-type enzyme and mutant A188G/Y189F are in the range of 0.2 to 0.6 mM with both 16:0- and 18:0-[acyl-carrier protein], suggesting that, at least in the case of these enzymes, changes in the substrate binding properties can be discounted as an underlying cause of differences in activities)
Variants: A181T/A188G/Y189F/S205N/L206T/G207A (the mutation yields an enzyme that functions primarily as a DELTA9-18:0-[acyl-carrier protein] desaturase. This enzyme displays only DELTA9 desaturase activity with 18:0-[acyl-carrier protein] and is nearly 4-fold more active with this substrate than with 16:0-[acyl-carrier protein]. Like mutant A181TyA200F, this enzyme retains DELTA6 desaturase activity with 16:0-[acyl-carrier protein]); A181T/A200F (the mutation gives rise to an enzyme that catalyzed primarily the DELTA9 desaturation of 18:0-[acyl-carrier protein], but functions as a DELTA6 desaturase with 16:0-[acyl-carrier protein]); A181T/A200F/S205N/L206T/G207A (replacement of specific amino acid residues in a DELTA6-palmitoyl (16:0)-[acyl-carrier protein] desaturase with their equivalents from a DELTA9-stearoyl (18:0)-[acyl-carrier protein] desaturase. The A181T/A200F/S205N/L206T/G207A mutant enzyme is functions principally as a DELTA9-18:0-[acyl-carrier protein] desaturase); A188G/Y189F (mutant with broadened fatty acid chain-length specificity); replacement of specific amino acid residues in a DELTA6-palmitoyl (16:0)-[acyl-carrier protein] desaturase with their equivalents from a DELTA9-stearoyl (18:0)-[acyl-carrier protein] desaturase, mutant enzymes are identified that have altered fatty acid chain-length specificities or that can insert double bonds into either the DELTA6 or DELTA9 positions of 16:0- and 18:0-[acyl-carrier protein]
Cloning: expression of wild-type and mutant enzymes in Escherichia coli

Cahoon, E.B.; Cranmer, A.M.; Shanklin, J.; Ohlrogge, J.B. DELTA6 Hexadecenoic acid is synthesized by the activity of a soluble DELTA6 palmitoyl-acyl carrier protein desaturase in Thunbergia alata endosperm (1994), J. Biol. Chem., 269, 27519-27526.
Organisms: Thunbergia alata
Natural substrates and products: palmitoyl-[acyl-carrier protein] + 2 reduced ferredoxin [iron-sulfur] cluster + O2 + 2 H+ -> (Z)-hexadec-6-enoyl-[acyl-carrier protein] + 2 oxidized ferredoxin [iron-sulfur] cluster + 2 H2O (no desaturation activity with palmitoyl-CoA ester; product: DELTA6-hexadecenoyl-[acyl-carrier protein] i.e. sapienoyl-[acyl-carrier-protein] i.e. (Z)-hexadec-6-enoyl-[acyl-carrier protein])
Substrates and products: myristoyl-[acyl-carrier protein] + 2 reduced ferredoxin [iron-sulfur] cluster+ O2 + 2 H+ -> (Z)-tetradec-6-enoyl-[acyl-carrier protein] + 2 oxidized ferredoxin [iron-sulfur] cluster + 2 H2O; palmitoyl-[acyl-carrier protein] + 2 reduced ferredoxin [iron-sulfur] cluster + O2 + 2 H+ -> (Z)-hexadec-6-enoyl-[acyl-carrier protein] + 2 oxidized ferredoxin [iron-sulfur] cluster + 2 H2O (no desaturation activity with palmitoyl-CoA. DELTA6 desaturase activity is approximately 7-fold higher using palmitoyl-[acyl-carrier protein] as substrate rather than either myristoyl-[acyl-carrier protein] or stearoyl-[acyl-carrier protein]; product: DELTA6-hexadecenoyl-[acyl-carrier protein] i.e. sapienoyl-[acyl-carrier-protein] i.e. (Z)-hexadec-6-enoyl-[acyl-carrier protein]); stearoyl-[acyl-carrier protein] + 2 reduced ferredoxin [iron-sulfur] cluster + O2 + 2 H+ -> (Z)-octadec-6-enoyl-[acyl-carrier protein] + 2 oxidized ferredoxin [iron-sulfur] cluster + 2 H2O
Inhibitors (-): H2O2 (loss of most of the desaturase activity); KCN (1 mM, loss of most of the desaturase activity)
Source tissue: endosperm; seed
pH optimum: 7.5 (assay at)
Cloning: expression in Escherichia coli

Marra, C.; de Alaniz, M.; Brenner, R. Modulation of DELTA6 and DELTA5 rat liver microsomal desaturase activities by dexamethasone-induced factor (1986), Biochim. Biophys. Acta, 879, 388-393.
Organisms: Rattus norvegicus
Cofactors: Ferredoxin
Expression: down-regulated (dexamethasone at a dose of 1 mg/rat produces a significant decrease in microsomal DELTA6 desaturation activity 12 h after the injection)
Localisation: microsome
Source tissue: liver

Sperling, P.; Lee, M.; Girke, T.; Zaehringer, U.; Stymne, S.; Heinz, E. A bifunctional delta-fatty acyl acetylenase/desaturase from the moss Ceratodon purpureus. A new member of the cytochrome b5 superfamily (2000), Eur. J. Biochem., 267, 3801-3811.
Organisms: Ceratodon purpureus
Natural substrates and products: alpha-linolenic acid + ferrocytochrome b5 + O2 + H+ -> stearidonic acid + ferricytochrome b5 + H2O
Substrates and products: the fatty acids 16:3DELTA7,10,13, 20:2DELTA8,11, 20:3DELTA8,11,14 and 20:4DELTA5,8,11,14 do not serve as substrates; oleic acid + ferrocytochrome b5 + O2 + H+ -> ?; palmitoleic acid + ferrocytochrome b5 + O2 + H+ -> ?
Cofactors: cytochrome b5
Cloning: expressed in Saccharomyces cerevisiae strain InvSc1

Enzyme: EC 1.14.19.26: acyl-[acyl-carrier-protein] 6-desaturase.
Synonyms: DELTA6 16:0-ACP desaturase, DELTA6 desaturase, DELTA6 palmitoyl-ACP desaturase, DELTA6-16:0-ACP desaturase, DELTA6-palmitoyl (16:0)-ACP desaturase, DELTA6-sphingolipid desaturase, DES6
MetaCyc pathways: sapienate biosynthesis
Cahoon 1997, Protein: Q41510
Cahoon 1997, Names used: DELTA6-16:0-ACP desaturase; DELTA6-palmitoyl (16:0)-ACP desaturase
Cahoon 1994, Protein: Q41510
Cahoon 1994, Names used: DELTA6 16:0-ACP desaturase; DELTA6 palmitoyl-ACP desaturase
Marra 1986, Names used: DELTA6 desaturase
Sperling 2000, Protein: des6 (A7UFH0)
Sperling 2000, Names used: DELTA6-sphingolipid desaturase; DES6